beta-carotene 15,15' epoxide (cpd24336) in ModelSEED biochemistry

formula C40H56O, charge 0, mass 552.0; SMILES CC1=C(/C=C/C(C)=C/C=C/C(C)=C/C2OC2/C=C(C)/C=C/C=C(C)/C=C/C2=C(C)CCCC2(C)C)C(C)(C)CCC1; InChIKey AULCUSCIZQQSMU-WDJSDFAOSA-N

Synonyms: beta-Carotene-15,15'-epoxide

KEGG C20331; MetaCyc CPD-14386

Formed in:
- O2 + beta-Carotene + Donor-H2 <=> H2O + Acceptor + beta-carotene 15,15' epoxide (rxn23661)
- O2 + beta-Carotene + AH2 <=> H2O + A + beta-carotene 15,15' epoxide (rxn39996)
Consumed in:
- H2O + beta-carotene 15,15' epoxide <=> 15,15'-dihydroxy-beta-carotene (rxn23662)